A glycan

Properties:
Mass: 915.8 (Cer)
Composition: (Gal)2 (Glc)1 (GlcNAc)1 (LFuc)1 (S)1 (Cer)1

Classification:
Blood groups and carbohydrate antigens [br08110.html] > Lewis blood group
Glycan epitopes [br08111.html]

Name of this glycan: (Gal)2 (Glc)1 (GlcNAc)1 (LFuc)1 (S)1 (Cer)1
KEGG glycan G10252

Cross-references:
CCSD
GlyTouCan: G33049UW
JCGGDB: JCGG-STR027856

References:
Hemmerich S et al. Structure of the O-glycans in GlyCAM-1, an endothelial-derived ligand for L-selectin. J Biol Chem 270:12035-47 (1995) PMID:7538131
